MNXR136931: carboxylesterase

Reaction: generic fatty acid chain coming from wax ester degradation + generic acyl alcohol for wax esters = generic wax esters + H2O
Not balanced or not checked.
Compounds:
- generic fatty acid chain coming from wax ester degradation (MNXM11663; seedM:cpd16603)
- generic acyl alcohol for wax esters (MNXM8640; seedM:cpd16600)
- generic wax esters (MNXM8648; seedM:cpd16668)
- H2O (WATER; mnx:WATER), H2O, charge 0, SMILES [H]O[H]

The same reaction in each source database:
- ModelSEED rxn12357 (carboxylesterase; CARBOXYLESTERASE-RXN): H2O + generic wax esters = generic acyl alcohol for wax esters + generic fatty acid chain coming from wax ester degradation
